A KEGG ortholog group

## Pathways
Neuroactive ligand-receptor interaction (map04080)
Vascular smooth muscle contraction (map04270)
Platelet activation (map04611)

## Functional classification
KEGG Orthology (KO) > Brite Hierarchies > Protein families: signaling and cellular processes > G protein-coupled receptors
G protein-coupled receptors > Rhodopsin family > Lipid > Prostacyclin

This ortholog is prostacyclin receptor.
KEGG ortholog K04263
Symbol: PTGIR

## Genes in model organisms
Homo sapiens (human): PTGIR
Mus musculus (house mouse): Ptgir
Rattus norvegicus (rat): Ptgir
Danio rerio (zebrafish): ptgir

## Cross-references
GO: 0016501

## References
Katsuyama M et al. Cloning and expression of a cDNA for the human prostacyclin receptor. FEBS Lett 344:74-8 (1994) PMID:7514139
